BHLHE41 (basic helix-loop-helix family, member e41)
Signalling relations curated in SPIKE. Organism: Homo sapiens.

- Member of: BHLHE40/41 (family)
- Upstream: HIF1A/ARNT regulates (effect not stated) BHLHE41 by transcription regulation [Miyazaki 2002, PMID 12354771]
- Upstream: MYC inhibits (-) BHLHE41 by transcription regulation. MYC putative target genes [Zeller 2006, PMID 17093053]